Relations of Homo sapiens CAPN1 in Comparative Toxicogenomics Database, through Pathway Commons
This database curates links between chemicals and genes. Its gene-to-gene pairs are inferred by rule, often only because both genes are linked to the same chemical, so the cited papers may not show a direct effect.

CAPN1 changes the state of BAK1 [PMID 35525317]; BAX [PMID 35525317]; CASP3 [PMID 35525317]; CASP9 [PMID 35525317]; CFTR [PMID 31324722]; GSDME [PMID 35525317]; MFN2; SMN1; SMN2; TP73 [PMID 21516125].
CAPN1 has its expression controlled by CYP3A4 [PMID 33884520]; FGF2 [PMID 37664457]; INS [PMID 28628672].
CAPN1 has its state changed by ABCC1 [PMID 12018890, 23052202, 25258189]; ADIPOQ [PMID 19081562, 24440569]; ADRA1A [PMID 20030735, 31398423]; ADRA1B [PMID 20030735, 31398423]; ADRA1D [PMID 20030735, 31398423]; ADRA2A [PMID 20030735, 31398423]; ADRA2B [PMID 20030735, 31398423]; ADRA2C [PMID 20030735, 31398423]; AGT [PMID 18331727, 31398423]; AKR1C3 [PMID 19010312, 20036328, 24440569]; AKT1 [PMID 16094411, 31398423]; AQP9 [PMID 15336539, 16968895, 19100828, 23563754, 25258189, 25953102]; ATP2B1 [PMID 16452157, 31398423]; ATP2B4 [PMID 16452157, 31398423]; BDKRB1 [PMID 31398423]; BDKRB2 [PMID 15363968, 17571167, 18054572, 31398423]; BMP15 [PMID 22366471, 24440569]; BMP2 [PMID 23313114, 24440569]; C5 [PMID 19284563, 19346296, 31398423]; CASR [PMID 17041782, 19781536, 21562303, 31398423]; CAV3 [PMID 21294223, 31398423]; CCL11 [PMID 10984371, 31398423]; CCL13 [PMID 10984371, 31398423]; CCL2 [PMID 10984371, 16771778, 31398423]; CCL5 [PMID 10984371, 31398423].
CAPN1 has its state changed by CCL7 [PMID 10984371, 31398423]; CCR10 [PMID 12055238, 31398423]; CCR4 [PMID 12055238, 31398423]; CCR8 [PMID 12055238, 31398423]; CCR9 [PMID 12055238, 31398423]; CD28 [PMID 14607919, 31398423]; CGA [PMID 19501113, 20378682, 22451503, 24440569]; CGB3 [PMID 8263139, 18191855, 19368227, 20130263, 22429990, 22461451 and 2 more]; CGB5 [PMID 8263139, 18191855, 19368227, 20130263, 22429990, 22461451 and 2 more]; CGB8 [PMID 8263139, 18191855, 19368227, 20130263, 22429990, 22461451 and 2 more]; CHRM1 [PMID 12456425, 31398423]; CHRNA7 [PMID 21051662, 21715663, 31398423]; CHRNB2 [PMID 21715663, 31398423]; COMT [PMID 15288375, 24440569]; CSF3 [PMID 22940758, 25258189]; CXCL10 [PMID 25833952, 31398423]; CXCL12 [PMID 10984371, 11872090, 31398423]; CXCL2 [PMID 25833952, 31398423]; CXCL5 [PMID 25833952, 31398423]; CXCL8 [PMID 10984371, 11298490, 15748943, 31398423]; CXCL9 [PMID 12517959, 25833952, 31398423]; CXCR1 [PMID 11298490, 12055238, 31398423]; CXCR2 [PMID 11298490, 25833952, 31398423]; CXCR3 [PMID 12055238, 12517959, 25833952, 31398423]; CXCR4 [PMID 12055238, 31398423].
CAPN1 has its state changed by CXCR5 [PMID 12055238, 31398423]; CYP19A1 [PMID 9435150, 16024248, 16030167, 16054388, 16569475, 21259292 and 4 more]; CYP1A1 [PMID 24440569, 31374317]; CYP2C19 [PMID 9714305, 24440569]; CYP2E1 [PMID 19028543, 31398423]; CYSLTR1 [PMID 8014876, 9934474, 10391245, 10462554, 10509933, 11093801 and 6 more]; CYSLTR2 [PMID 11093801, 31398423]; EDN1 [PMID 19429182, 31398423]; EGF [PMID 11527950, 31398423]; ESR1 [PMID 16061840, 24440569]; ESRRA [PMID 20351196, 24440569]; F2 [PMID 2125206, 22244921, 31398423]; F2RL1 [PMID 16793902, 17571167, 31398423]; F2RL3 [PMID 16702038, 31398423]; FGF8 [PMID 24440569]; FGF9 [PMID 22798350, 24440569]; FSHB [PMID 8263139, 17028438, 18535249, 19081562, 19501113, 22067323 and 12 more]; GDF9 [PMID 22366471, 24440569]; GPBAR1 [PMID 23022524, 31398423]; GPER1 [PMID 24440569]; HCAR3 [PMID 19237584, 31398423]; HRH1 [PMID 2419744, 11238657, 19443731, 31398423, 32061592]; HRH4 [PMID 11181941, 17507084, 31398423]; HSD17B1 [PMID 16054388, 18855374, 24440569]; HSD17B12 [PMID 16166196, 17280614, 17641292, 24440569].
CAPN1 has its state changed by HSD17B2 [PMID 16054388, 24440569]; HSD17B4 [PMID 16054388, 24440569]; HSD17B7 [PMID 16054388, 24440569]; IFNG [PMID 23747339, 26609140, 31398423]; IGF1 [PMID 17656051, 19081562, 21239528, 21315524, 22798350, 23152920 and 2 more]; IGF2 [PMID 24055520, 24440569]; IL1B [PMID 23747339, 31398423]; ITPR1 [PMID 17241155, 31398423]; KCNN4 [PMID 14985237, 31398423]; KDR [PMID 31398423]; KNG1 [PMID 10535458, 15363968, 18054572, 31398423]; LHB [PMID 8263139, 19394185, 23433069, 24440569]; NAMPT [PMID 23315983, 24440569]; OR1D2 [PMID 21454470, 31398423]; P2RX3 [PMID 12694404, 31398423]; P2RX7 [PMID 31398423]; P2RY1 [PMID 12694404, 31398423]; P2RY2 [PMID 31398423]; P2RY4 [PMID 12694404, 31398423]; PAFAH1B1 [PMID 15001556, 31398423]; PDGFB [PMID 19576918, 31398423]; PKD1 [PMID 15001556, 31398423]; PKD2 [PMID 15001556, 31398423]; PLA2G1B [PMID 15528384, 31398423]; PON2 [PMID 16141008, 31398423].
CAPN1 has its state changed by PRKCE [PMID 16793902, 31398423]; PRKD1 [PMID 15471852, 31398423]; PRL [PMID 2943108, 12650681, 24440569]; PTGDR2 [PMID 16256979, 31398423]; PTGIR [PMID 31398423]; PTH [PMID 16094769, 31398423]; RYR1 [PMID 16372898, 18719443, 19191329, 31398423]; SCT [PMID 1220513, 31398423]; SLC2A1 [PMID 17064664, 25258189]; SPHK1 [PMID 31398423]; STIM1 [PMID 18439569, 31398423]; SULT1E1 [PMID 24440569]; TGFA [PMID 9263032, 11527950, 31398423]; TGFB1 [PMID 15703175, 18635743, 24440569, 31398423]; TNF [PMID 16030167, 18704935, 23747339, 24440569, 26609140, 31398423]; TRPA1 [PMID 17314320, 17684094, 19507004, 31398423]; TRPC1 [PMID 24953315, 31398423]; TRPC6 [PMID 11535132, 14551041, 21562303, 31398423]; TRPM2 [PMID 22036725, 31398423]; TRPM7 [PMID 19515901, 31398423]; TRPV1 [PMID 11606325, 16597917, 17332266, 17508023, 19602228, 31398423]; TRPV2 [PMID 31398423]; TRPV4 [PMID 18355916, 31398423]; TRPV5 [PMID 23747339, 31398423]; TRPV6 [PMID 17292493, 19996302, 21146870, 30170189, 31398423].
CAPN1 has its state changed by VEGFA [PMID 14551041, 30524369, 31398423].
CAPN1 is affected by 17beta-estradiol [PMID 24440569]; 2,3,7,8-tetrachlorodibenzodioxine [PMID 20106945, 21632981]; 3-isobutyl-1-methyl-7H-xanthine [PMID 28628672]; Arsenic [PMID 31398423]; Arsenic Trioxide [PMID 19695276, 24641850, 25258189, 25419056, 27461142, 27638049 and 1 more]; BAPTA [PMID 28181380]; Ca ++ [PMID 31398423]; Calpeptin [PMID 24509835, 25416777]; Copper [PMID 30911355]; Glucose [PMID 28911973]; Glyphosate [PMID 31295307]; N(alpha)-methyl-L-tryptophan [PMID 31054353]; Selenium [PMID 19244175]; Z-Val-Phe-H [PMID 20878076]; acetylsalicylic acid [PMID 19266085]; acrolein [PMID 32845096]; acrylamide [PMID 32763439]; aflatoxin B1 [PMID 30157460]; aloxistatin [PMID 30910806]; alprazolam [PMID 19490937]; benzo[a]pyrene [PMID 27901495]; bis(2-ethylhexyl) phthalate [PMID 31163220]; bisphenol A [PMID 22576693, 27189055, 30816183, 30953815, 32528016, 34947998 and 1 more]; bisphenol F [PMID 28628672]; caffeine [PMID 19490937].
CAPN1 is affected by calcium carbonate [PMID 24412303]; cannabidiol [PMID 28025562]; cantharidin [PMID 27113412]; casticin [PMID 27862857]; chelator [PMID 30911355]; cisplatin [PMID 27392435, 35525317]; coumarin [PMID 32578917]; cyclosporin A [PMID 20106945]; cytarabine [PMID 21198554]; deguelin [PMID 33512557]; dexamethasone [PMID 28628672]; diuron [PMID 35967413]; ethanol [PMID 33516933]; fisetin [PMID 28181380]; fulvestrant [PMID 24440569]; furans [PMID 28911973]; gallic acid [PMID 34408198]; genistein [PMID 16705744]; glimepiride [PMID 33652124]; indometacin [PMID 28628672]; ivermectin [PMID 32959892]; lipopolysaccharide [PMID 19675143, 34474083]; ozone [PMID 32845096]; paracetamol [PMID 21420995, 29067470, 33387578]; paraquat [PMID 24509835, 35182771].
CAPN1 is affected by quercetin [PMID 30152185]; simvastatin [PMID 18664198, 19253821]; sodium chloride [PMID 33516933]; surfactin peptide [PMID 34850538]; temozolomide [PMID 31758290]; valproic acid [PMID 25979313, 29154799].